# PtxS regulon

Organism: Pseudomonas putida KT2440
Source: RegPrecise 3
Regulator type: Transcription factor
Regulation mode: repressor
Size: 8 genes in 3 operons
Method: comparative genomics reconstruction; positions are relative to the first gene's start codon

Regulated operons:
Operon ptxS
  Site: TATTGAAACCGGTTTCATCA at -47 (score 6.6)
  ptxS (PP3380): 2-ketogluconate utilization repressor PtxS, LacI family
Operon gadC-gadB-gadA
  Site: GCATGAAACCGGTTTCAAAA at -136 (score 6.4)
  gadC (PP3384): Gluconate 2-dehydrogenase (EC 1.1.99.3), membrane-bound, gamma subunit
  gadB (PP3383): Gluconate 2-dehydrogenase (EC 1.1.99.3), membrane-bound, flavoprotein
  gadA (PP3382): Gluconate 2-dehydrogenase (EC 1.1.99.3), membrane-bound, cytochrome c
Operon kguE-kguK-kguT-kguD
  Site: AAATGAAACCGGTTTCATAA at -31 (score 6.7)
  kguE (PP3379): Epimerase KguE
  kguK (PP3378): 2-ketogluconate kinase (EC 2.7.1.13)
  kguT (PP3377): 2-ketogluconate transporter
  kguD (PP3376): 2-ketogluconate 6-phosphate reductase (EC 1.1.1.43)

Biological process: 2-ketogluconate utilization
Effector: 2-keto-D-gluconate
Regulator family: LacI
Regulator locus tag: PP3380
Regulog: PtxS - Pseudomonadaceae
